Proposed model of VSV-obatoclax synergism
VSV Oncolysis in Combination With the BCL-2 Inhibitor Obatoclax Overcomes Apoptosis Resistance in Chronic Lymphocytic Leukemia. Sara Samuel, et al. Mol Ther. 2010 Dec;18(12):2094-2103. PMC2997588, Figure 8

A proposed model of VSV-obatoclax synergism. In CLL cells, the proapoptotic activity of BAX and BAK are inhibited via association with antiapoptotic BCL-2 and MCL-1, respectively. obatoclax15-070 occupies the BH-3-binding groove of prosurvival BCL-2 and MCL-1 to disrupt BCL-2/BAX and MCL-1/BAK heterodimers, thus restoring the ability of the intrinsic apoptotic pathway to respond to VSV apoptotic stimuli. In response to VSV infection, the BH-3-only protein NOXA is induced at the transcriptional level, additionally contributing to the abrogation of MCL-1/BAK complexes. Activated NOXA protein may also directly induce a conformational change in BAX that subsequently promotes translocation to the mitochondria outer membrane. The VSV-obatoclax combination therapy leads to the activation and oligomerization of BAX and BAK homo- and heterodimers and thus membrane permeabilization, cytochrome c formation of the apoptosome and activation of the caspase cascade. BCL, B-cell lymphoma-2; CLL, chronic lymphocytic leukemia; MCL, myeloid cell leukemia-1; Obato., obatoclax; VSV, vesicular stomatitis virus.

Automatic matches of the figure's words to Homo sapiens gene names (unchecked): CASP2, CASP10, CASP1, CASP14, CASP3, MCL1, IRF3, CASP9, CASP5, CASP12, BAX, TP53, PMAIP1, CASP4, BCL2, BAK1, CASP8, CASP6, CASP7
